APN1 (SGD:S000001597)
GO-CAM causal activity model. Organism: Saccharomyces cerevisiae S288C.

Annotated activities:
- APN1 has 3'-tyrosyl-DNA phosphodiesterase activity [PMID 12397185]
- APN1 has DNA-(apurinic or apyrimidinic site) endonuclease activity [PMID 12767225]
- APN1 has double-stranded DNA 3'-5' DNA exonuclease activity [PMID 16024777]
- APN1 acts in base-excision repair [PMID 9295360]
- APN1 has phosphoric diester hydrolase activity [PMID 3056935]
- APN1 has zinc ion binding [PMID 30358795]
Other statements:
- APN1 (located in mitochondrion) [PMID 11238901]
- APN1 (located in nucleus) [PMID 7690756]
- DNA-(apurinic or apyrimidinic site) endonuclease activity